Reaction: a plasmin = Plasminogen + H2O
Not balanced or not checked.
Compounds:
- a plasmin (MNXM9031; metacycM:Plasmins)
- Plasminogen (MNXM96978; seedM:cpd11692)
- H2O (WATER; mnx:WATER), H2O, charge 0, SMILES [H]O[H]

The same reaction in each source database:
- SABIO-RK: H2O + Plasminogen = Plasmin
- ModelSEED: H2O + plasminogen = Plasmins

Names: t-plasminogen activator; u-plasminogen activator
EC numbers: 3.4.21.68 (t-plasminogen activator); 3.4.21.73 (u-plasminogen activator)
Source identifiers: SABIO-RK 6575, ModelSEED rxn42646
MetaNetX MNXR196484
